Reaction: CO2 + L-erythrulose 1-phosphate = H(+) + 3-oxoisoapionate 4-phosphate
Mass and charge balanced.
Compounds:
- CO2 (MNXM13; chebi:16526), CO2, charge 0, SMILES O=C=O
- L-erythrulose 1-phosphate (MNXM4635; chebi:58002), C4H7O7P, charge -2, SMILES O=C(COP(=O)([O-])[O-])[C@@H](O)CO
- H(+) (MNXM1; mnx:PROTON), H, charge 1, SMILES [H+]
- 3-oxoisoapionate 4-phosphate (MNXM746412; chebi:141357), C5H6O9P, charge -3, SMILES O=C([O-])C(O)(CO)C(=O)COP(=O)([O-])[O-]

The same reaction in each source database:
- KEGG: 3-Oxoisoapionate 4-phosphate <=> Erythrulose 1-phosphate + CO2
- MetaCyc: 3-oxoisoapionate 4-phosphate + H+ => L-erythrulose 1-phosphate + CO2
- Rhea: 3-oxoisoapionate 4-phosphate + H(+) = L-erythrulose 1-phosphate + CO2

Names: 3-oxoisoapionate 4-phosphate carboxy-lyase; 3-oxoisoapionate-4-phosphate decarboxylase
EC numbers: 4.1.1.121 (3-oxoisoapionate-4-phosphate decarboxylase)
Source identifiers: KEGG R12610, MetaCyc RXN-20935, Rhea 57072
MetaNetX MNXR170847
